MYT1: pathway-derived functional interactions
Reactome functional interaction network. Organism: Homo sapiens.

- MYT1 acts on [activation, same reaction] MAPK3.
- MYT1 acts on and is acted on by [activation] CDK4.
- MYT1 is functionally linked, without direction, to [same complex] PIN1.